Possible Homo sapiens genes, matched automatically to the figure's text: BIN2, SOS2

Caption: Salt stress triggers ion transport regulation in plant cells. Salt stress induces the accumulation of Na+ and Ca2+ within the cell. The glucuronosyltransferase monocation-induced Ca2+ increases 1 (MOCA1) is as a Ca2+-permeable channel in the plasma membrane. Glycosyl inositol phosphorylceramide (GIPC) sphingolipids sense and bind to Na+ to activate the MOCA1-mediated Ca2+ influx. The cyclic nucleotide-gated ion channel (CNGC) and high-affinity potassium (K+) transporter (HKT1) are required for Na+ transport into the cell. The inward-rectifier K+ channel Arabidopsis K+ transporter (AKT1) and the outward-rectifier K+ channel guard cell outward-rectifier K+ channel (GORK) help to maintain the Na+/K+ balance. The salt overly sensitive (SOS) pathway plays essential roles in Na+ exclusion. The calcium sensor, SOS3/SCaBP8, recruits SOS2 to the plasma membrane and promotes SOS2-mediated phosphorylation of the Na+/H+ antiporter SOS1. Under normal conditions, the kinase SOS2 is repressed by 14-3-3, ABA insensitive 2 (ABI2), and GIGANTEA (GI). Additionally, SOS2-like protein kinase 5 (PKS5) phosphorylates and inhibits SOS2. Under salt stress conditions, 14-3-3 and GI are degraded and release SOS2 to phosphorylate SOS1. Then, 14-3-3 represses PKS5, thereby activating SOS2. Under salt stress conditions, the glycogen synthase kinase 3 (GSK3) kinase, brassinosteroid insensitive 2 (BIN2) fine-tunes the SOS2 activity to prevent overactivation. As a putative Ca2+-permeable transporter, the ANNEXIN protein member, ANN4, interacts with SCaBP8 and SOS2 and regulates calcium signaling under salt stress. During salt stress, SOS2 activates the vacuolar H+/Ca2+ antiporter CAX1 to promote Ca2+ enhancement and regulates the vacuolar K+/H+ exchanger NHX to maintain the K+ balance. The arrows and bars indicate positive and negative regulation, respectively. Solid lines and dashed lines indicate direct regulation and indirect regulation, respectively.
Paper: Regulation of Plant Responses to Salt Stress. Shuangshuang Zhao, et al. Int J Mol Sci. 2021 May;22(9):4609. PMC8125386, F2
Pathway figure: Plant Responses to Salt Stress
